Caption: Pathway of ABA biosynthesis from 9-cis-violaxanthin and 9′-cis-neoxanthin. Oxidative cleavage of the C (, ) double bonds of 9-cis-epoxycarotenoids is the first committed step of ABA biosynthesis. C25-apocarotenoids are byproducts of the cleavage reaction. The numbering system for ABA () is different from that in use for carotenoids ().
Paper: The 9-cis-epoxycarotenoid cleavage reaction is the key regulatory step of abscisic acid biosynthesis in water-stressed bean. Xiaoqiong Qin, et al. Proc Natl Acad Sci U S A. 1999 Dec 21;96(26):15354-15361. PMC24823, F1
Pathway figure: Pathway of ABA biosynthesis from 9-cis-violaxanthin and 9′-cis-neoxanthin
